Characterisation of sRNAs enriched in outer membrane vesicles of pathogenic Flavobacterium psychrophilum causing Bacterial Cold Water Disease in rainbow trout
Characterisation of sRNAs enriched in outer membrane vesicles of pathogenic Flavobacterium psychrophilum causing Bacterial Cold Water Disease in rainbow trout. Pratima Chapagain, et al. J Extracell Biol. 2024 Jun;3(6):e161. PMC11212332, F7

A proposed model showing modulation of the endocytic pathway by bacteria and OMVs under reciprocal regulation of SOCS1. Bacteria likely suppress phagosome maturation and lysosome fusion by upregulating the expression of the host SOCS1, as reported in Klopfenstein et al. (). On the contrary, phagosome maturation is likely enhanced by the downregulation of the host SOCS1 in response to OMVs treatment. The phagosome acquires Rab5 and EEA1 via fusion with early endosomes. Upregulation of EEA1 triggers fusion of the phagosome and late endosome. During the phagosome maturation process, a suite of other proteins is recruited, including Rab7, V‐ATPase and lysosome‐associated membrane glycoprotein (LAMP), which facilitates the fusion of lysosomes with the mature phagosome forming a phagolysosome. Degraded antigenic peptides by the proteasome (cytosolic pathway; not shown) are transported to the endoplasmic reticulum (ER) and loaded onto MHC‐I molecules. Whereas degraded antigenic peptides by phagosome (vacuolar pathway) can be loaded onto itinerant MHC‐I molecules within the phagosome. Dashed arrows indicate processes suggested in this study, and solid arrows refer to processes supported by information from the literature.

Possible Homo sapiens genes, matched automatically to the figure's text: EEA1, SOCS1, SOCS3
